Curated chemical-gene interactions, Comparative Toxicogenomics Database
Organism: Culex pipiens

Interactions in context:
- ACE1 gene mutant form results in decreased susceptibility to the compound (PMID 17017223)
- ACHE protein affects the susceptibility to the compound (PMID 26463842)

Compound: Chlorpyrifos (MeSH D004390)
